Type: synthetic organic

Targets:
1. adenylyl cyclase 2 [ADCY2] (inhibitor; human; PMID 24008337)
2. D1 receptor [DRD1] (antagonist, family selective; pKi 9.5; human; PMID 1826762)
3. D5 receptor [DRD5] (antagonist, family selective; pKi 9.4; human; PMID 1826762)

Ligand: SKF-83566